Organism: Carboxydothermus hydrogenoformans (strain ATCC BAA-161 / DSM 6008 / Z-2901)

Sub-pathway: D-alanine from L-alanine
Step 1 of 1: Alanine racemase, gene alr (CHY_0667), UniProt Q9F8I0, EC 5.1.1.1
  L-alanine = D-alanine [RHEA:20249]
  Cofactors: pyridoxal 5'-phosphate
  Evidence for the pathway: by sequence model

Pathway: D-alanine biosynthesis (amino-acid biosynthesis) in Carboxydothermus hydrogenoformans (strain ATCC BAA-161 / DSM 6008 / Z-2901).
